PLC beta signaling ( GPCR GroupI metabotropic glutamate receptor signaling pathway )
Source: INOH, through Pathway Commons. Organism: Homo sapiens.
Genes (7): GNAQ, PLCB1, PLCB2, PLCB3, PLCB4, PLCG1, PLCG2
Small molecules (3): 1-phosphatidyl-1D-myo-inositol 4,5-bisphosphate; 1D-myo-inositol 1,4,5-trisphosphate; diglyceride
Pathway Commons derived these pairs by rule from the database's reactions. Any PMIDs belong to those reactions, and may not test the pair. Where INOH names a whole class, such as kinases, every member is listed, tested or not.

Relations between its molecules:
1-phosphatidyl-1D-myo-inositol 4,5-bisphosphate is consumed under control of PLCB1 [PMID 11672421, 11752597, 15219998, 15343367, 17376402]; PLCB2 [PMID 1644792, 11672421, 11752597, 15219998, 15343367, 17376402]; PLCB3, PLCB4 [PMID 1644792, 2167438, 7607669, 7612006, 7633416, 7789993 and 21 more]; PLCG1 [PMID 1644792, 2167438, 7486687, 7607669, 7612006, 7633416 and 27 more]; PLCG2 [PMID 1644792, 2167438, 7607669, 7612006, 7633416, 7789993 and 26 more].
1-phosphatidyl-1D-myo-inositol 4,5-bisphosphate is used to produce 1D-myo-inositol 1,4,5-trisphosphate [PMID 7486687, 10579907, 11399424, 11672421, 11752597, 13678960 and 5 more]; diglyceride [PMID 1644792, 2167438, 7486687, 7607669, 7612006, 7633416 and 28 more].
Each of PLCB1, PLCB2 controls production of 1D-myo-inositol 1,4,5-trisphosphate [PMID 1319997, 1328213, 1708307, 2558572, 3144974, 7683662 and 35 more]; diglyceride [PMID 7612269, 8034732, 11048639, 11118617, 11395409, 11672421 and 4 more].
PLCB3 controls production of 1D-myo-inositol 1,4,5-trisphosphate [PMID 1319997, 1328213, 1708307, 2558572, 3144974, 7683662 and 35 more]; diglyceride [PMID 1644792, 2167438, 7607669, 7612006, 7612269, 7633416 and 25 more].
PLCB4 controls production of 1D-myo-inositol 1,4,5-trisphosphate [PMID 11672421, 11752597, 15219998, 15343367, 17376402]; diglyceride [PMID 1644792, 2167438, 7607669, 7612006, 7612269, 7633416 and 25 more].
PLCG1 controls production of 1D-myo-inositol 1,4,5-trisphosphate [PMID 1319997, 1708307, 2558572, 3144974, 7486687, 8050374 and 34 more]; diglyceride [PMID 1644792, 2167438, 7486687, 7607669, 7612006, 7612269 and 31 more].
PLCG2 controls production of 1D-myo-inositol 1,4,5-trisphosphate [PMID 1319997, 1708307, 2558572, 3144974, 8125934, 8316840 and 28 more]; diglyceride [PMID 1334462, 1644792, 2167438, 2196173, 7607669, 7612006 and 31 more].
Found in complexes with one another: GNAQ, PLCB1.
Found in complexes with one another: GNAQ, PLCB2.
Found in complexes with one another: GNAQ, PLCB3.
Found in complexes with one another: GNAQ, PLCB4.